Wodarz2001 - Viruses as antitumor weapons (BioModels BIOMD0000001043)

Organism: Homo sapiens
Publication: PMID 11309314
Annotated as: NCIT:C62713, NCIT:C15438, GO:0002837, DOID:162, GO:0046730

This mathematical model of the dynamics between tumor, virus and virus-specific CTL populations is described by the publication: Wodarz D. "Viruses as antitumor weapons: defining conditions for tumor remission". Cancer Res. 2001 Apr 15;61(8):3501-7. PMID: 11309314
Comment: Reproduction of Fig. 3A was achieved by using the initial conditions infected_tumor_cells = 0.01, uninfected_tumor_cells = 0.0001, virus-specific_CTLs = 0, and with modified parameter sets. For Fig. 3A non-cytotoxic virus, k = 17 and beta= 0.5. For Fig. 3A cytotoxic virus, beta = 0.5. These simulation conditions yield plots similar to Fig. 3A in the manuscript.
Abstract: Recent research has indicated that viruses specifically infecting tumor cells could be used as an alternative therapeutic approach in cancer patients. A particular example is the adenovirus ONYX-015, which has entered clinical trials in the context of head and neck cancer. Successful therapy crucially requires an understanding about how viral and host parameters influence tumor load. The interactions between the growing tumor, the replicating virus, and possible immune responses are multifactorial and nonlinear. Hence, a complete understanding of how virus and host characteristics influence the outcome of therapy requires mathematical models. In this study, such mathematical models are presented and analyzed. The study investigates three possible scenarios that could be relevant for therapy: (a) viral cytotoxicity alone kills tumor cells; (b) a virus-specific lytic CTL response contributes to killing of infected tumor cells; (c) the virus elicits immunostimulatory signals within the tumor that promote the development of tumor-specific CTL. The models precisely define conditions required for successful therapy. They identify the parameters that need to be measured and modulated to evaluate and refine the existing therapy regimes.

Compartments: Tumor_microenvironment (size 1) NCIT:C94498

Species
- uninfected_tumor_cells: initial 0.01; CL:0001063; CHEBI:144829; EFO:0001460
- infected_tumor_cells: initial 0.0001; CL:0001063; BTO:0000152; CHEBI:144829
- virus-specific_CTLs: symbol virus_specific_CTLs; initial 0; NCIT:C131870; CL:0000910
- overall_tumor_size: initial 0.0101; fixed; CL:0001063; CHEBI:144829

Reactions
1. uninfected_tumor_growth: (nothing) => uninfected_tumor_cells
   modifier: infected_tumor_cells (lowers the rate)
   rate = Tumor_microenvironment * Rate_Law_for_x_increase(r, uninfected_tumor_cells, infected_tumor_cells, k)
   GO:0008283
2. uninfected_tumor_death: uninfected_tumor_cells => (nothing)
   rate = Tumor_microenvironment * d * uninfected_tumor_cells
   GO:0008219
3. infected_tumor_growth: (nothing) => infected_tumor_cells
   modifier: uninfected_tumor_cells
   rate = Tumor_microenvironment * Rate_Law_for_y_increase(s, infected_tumor_cells, uninfected_tumor_cells, k)
   GO:0008283
4. infected_tumor_death: infected_tumor_cells => (nothing)
   modifier: virus-specific_CTLs
   rate = Tumor_microenvironment * Rate_Law_for_y_decrease(a, infected_tumor_cells, p_v, virus_specific_CTLs)
   GO:0001906, GO:0008219
5. tumor_infection: uninfected_tumor_cells => infected_tumor_cells
   rate = Tumor_microenvironment * Rate_Law_for_x_to_y(beta, uninfected_tumor_cells, infected_tumor_cells)
   NCIT:C3439
6. virus-specific_CTL_expansion: (nothing) => virus-specific_CTLs
   modifier: infected_tumor_cells
   rate = Tumor_microenvironment * Rate_Law_for_z_v_increase(c_v, infected_tumor_cells, virus_specific_CTLs)
   GO:0042098
7. virus-specific_CTLs_decay: virus-specific_CTLs => (nothing)
   rate = Tumor_microenvironment * b * virus_specific_CTLs

Rules and equations
- overall_tumor_size = uninfected_tumor_cells + infected_tumor_cells

Functions
- Rate_Law_for_x_increase(r, x, y, k) = r * x * (1 - (x + y) / k)
- Rate_Law_for_y_increase(s, y, x, k) = s * y * (1 - (x + y) / k)
- Rate_Law_for_y_decrease(a, y, p_v, z_v) = a * y + p_v * y * z_v
- Rate_Law_for_x_to_y(beta, x, y) = beta * x * y
- Rate_Law_for_z_v_increase(c_v, y, z_v) = c_v * y * z_v

Parameters
r = 0.5; k = 17; d = 0.1; beta = 0.5; s = 0; a = 0.1; p_v = 0; c_v = 0; b = 0

Events
- virotherapy: when time = 20, set virus_specific_CTLs = 0.001